ascorbate recycling (cytosolic)

Organisms with evidence: Homo sapiens, Bos taurus, Rattus norvegicus
Source: MetaCyc

Reaction steps:
1. L-dehydro-ascorbate + 2 glutathione => L-ascorbate + glutathione disulfide (EC 1.8.5.1; 1.8.5.1-RXN)
   enzyme: dehydroascorbate reductase [Homo sapiens], encoded by GSTO1 (P78417), GLRX (P35754)
   enzyme: dehydroascorbate reductase [Bos taurus], encoded by P4HB (P05307)
   enzyme: dehydroascorbate reductase, gene not recorded; inhibited by (indol-3-yl)acetate
   follows step 6
2. L-dehydro-ascorbate + NADPH + H+ <=> L-ascorbate + NADP+ (RXN-10980)
   enzyme: NADPH-dehydroascorbate reductase [Rattus norvegicus], encoded by Akr1c9 (P23457); located in cytosol
   enzyme: NADPH-dehydroascorbate reductase [Rattus norvegicus], encoded by Txnrd1 (O89049); inhibited by aurothioglucose
   follows step 6
3. 2 monodehydroascorbate radical + NAD(P)H => 2 L-ascorbate + NAD(P)+ + H+ (EC 1.6.5.-; RXN-3522)
   enzyme: monodehydroascorbate reductase, gene not recorded; inhibited by p-chloromercuribenzoate, 5,5'-dithio-bis-2-nitrobenzoate
   enzyme: monodehydroascorbate reductase, gene not recorded; cofactors: FAD; inhibited by dicoumarol (competitive)
   enzyme: NADPH-monodehydroascorbate reductase [Rattus norvegicus], encoded by Txnrd1 (O89049); activated by L-selenocysteine; inhibited by aurothioglucose
   follows step 5
4. 2 monodehydroascorbate radical + NADH => H+ + 2 L-ascorbate + NAD+ (EC 1.6.5.4; 1.6.5.4-RXN)
   enzyme: NADH-monodehydroascorbate reductase, gene not recorded
   follows step 5
5. an oxidized unknown electron carrier + 2 L-ascorbate + 2 H+ => a reduced unknown electron carrier + 2 monodehydroascorbate radical (RXN-10981; spontaneous)
   follows step 1, 2, 3, 6
6. 2 monodehydroascorbate radical => L-ascorbate + L-dehydro-ascorbate + 2 H+ (RXN-3523; spontaneous)

Genes (5): GSTO1, GLRX, P4HB, Akr1c9, Txnrd1

Identifier: PWY-6370
Synonyms: vitamin C recycling (cytosolic)
Pathway class: Cofactor, Carrier, and Vitamin Degradation
Expected taxonomic range: Vertebrata
Key reactions: dehydroascorbate reductase; NADH-monodehydroascorbate reductase
